# isoeugenol monooxygenase
KEGG ortholog K23363
Symbol: iem, iso
EC: 1.13.11.88

Functional classification:
- KEGG Orthology (KO) > Not Included in Pathway or Brite > Unclassified: metabolism > Enzymes with EC numbers
- Enzymes > 1. Oxidoreductases > 1.13  Acting on single donors with incorporation of molecular oxygen (oxygenases) > 1.13.11  With incorporation of two atoms of oxygen > 1.13.11.88  isoeugenol monooxygenase

Cross-references:
- COG: COG3670

References:
- Ryu JY et al. Isoeugenol monooxygenase and its putative regulatory gene are located in the eugenol metabolic gene cluster in Pseudomonas nitroreducens Jin1. Arch Microbiol 192:201-9 (2010) doi:10.1007/s00203-010-0547-y
- Yamada M et al. Purification, characterization and gene cloning of isoeugenol-degrading enzyme from Pseudomonas putida IE27. Arch Microbiol 187:511-7 (2007) doi:10.1007/s00203-007-0218-9
